MNXR134033: reaction in the MetaNetX namespace

Reaction: N-Succinyl-D-cysteine = N-Succinyl-L-cysteine
Not balanced or not checked.
Compounds:
- N-Succinyl-D-cysteine (MNXM168595; sabiorkM:24632)
- N-Succinyl-L-cysteine (MNXM168604; sabiorkM:24651)
EC numbers: 5.1.1

The same reaction in each source database:
- SABIO-RK 9825: N-Succinyl-L-cysteine = N-Succinyl-D-cysteine
